A KEGG ortholog group

[Pathways]
* MAPK signaling pathway - yeast (map04011)
* Cell cycle - yeast (map04111)
* Meiosis - yeast (map04113)

The ortholog described above: S-phase entry cyclin 5/6
KEGG ortholog K06651
Symbol: CLB5_6

[Genes in model organisms]
* Saccharomyces cerevisiae (budding yeast): CLB6, CLB5

[Cross-references]
* COG: COG5024

[References]
* Stuart D and Wittenberg C. CLB5 and CLB6 are required for premeiotic DNA replication and activation of the meiotic S/M checkpoint. Genes Dev 12:2698-710 (1998) PMID:9732268
* Smith KN et al. B-type cyclins CLB5 and CLB6 control the initiation of recombination and synaptonemal complex formation in yeast meiosis. Curr Biol 11:88-97 (2001) doi:10.1016/S0960-9822(01)00026-4
